Reaction: 2 H(+) + glycine + Red-Thioredoxin + phosphate = acetyl phosphate + Ox-Thioredoxin + NH4(+) + H2O
Mass and charge balanced.
Compounds:
- H(+) (MNXM1; mnx:PROTON), H, charge 1, SMILES [H+]
- glycine (MNXM29; chebi:57305), C2H5NO2, charge 0, SMILES [NH3+]CC(=O)[O-]
- Red-Thioredoxin (MNXM741336; seedM:cpd28060), C10H14N4O4S2*4, charge 0, SMILES [*][NH2+]C(C[S-])C(=O)NC([*])C(=O)NC([*])C(=O)NC(CS)C([*])=O
- phosphate (MNXM9; chebi:43474), HO4P, charge -2, SMILES [H]OP(=O)([O-])[O-]
- acetyl phosphate (MNXM280; chebi:22191), C2H3O5P, charge -2, SMILES CC(=O)OP(=O)([O-])[O-]
- Ox-Thioredoxin (MNXM729080; seedM:cpd27735), C10H13N4O4S2*4, charge 1, SMILES [*][NH2+]C1CSSCC(C([*])=O)NC(=O)C([*])NC(=O)C([*])NC1=O
- NH4(+) (MNXM729302; chebi:28938), H4N, charge 1, SMILES [H][N+]([H])([H])[H]
- H2O (WATER; mnx:WATER), H2O, charge 0, SMILES [H]O[H]

The same reaction in each source database:
- ModelSEED: H2O + NH3 + Acetylphosphate + Ox-Thioredoxin = Phosphate + Glycine + H+ + Red-Thioredoxin

Names: glycine reductase
EC numbers: 1.21.4.2 (glycine reductase)
Source identifiers: ModelSEED rxn47906
MetaNetX MNXR187707
